Reaction: H+ + NADPH + Oleoyl-CoA <-> NADP+ + Coenzyme A + cis-9-Octadecenal (SABIO-RK)

Synechococcus elongatus: long-chain acyl-[acyl-carrier-protein] reductase (EC 1.2.1.80), Synpcc7942_1594 (Q54765). Source: Microbial biosynthesis of alkanes (PMID 20671186).
  - NADPH + H+ + Oleoyl-CoA => Coenzyme A + NADP+ + cis-9-Octadecenal; cofactor Mg2+; recombinant; pH 7.5, 37 °C; Vmax 5.5e-09 ± 5e-10 M s^-1, concentration(NADPH) 0.002 M, concentration(Oleoyl-CoA) 1e-05 to 0.001 M, concentration(unknown compound) 1e-05 M, Km(Oleoyl-CoA) 0.000126 ± 2.9e-05 M